EC 2.5.1.38: isonocardicin synthase (BRENDA)
Reaction: S-adenosyl-L-methionine + nocardicin G = S-methyl-5'-thioadenosine + isonocardicin C
Class: Transferases > Transferring alkyl or aryl groups, other than methyl groups > Transferring alkyl or aryl groups, other than methyl groups (only sub-subclass identified to date)
Synonyms: aminocarboxypropyltransferase, nocardicin, nocardicin aminocarboxypropyltransferase
MetaCyc pathways: nocardicin A biosynthesis
KEGG pathways: Biosynthesis of secondary metabolites

Protein in Nocardia uniformis: ssp. tsuyamanensis, ATCC 21806 [Wilson 1988]
Natural substrates and products in Nocardia uniformis: S-adenosyl-L-methionine + nocardicin E -> ? (enzyme is involved in the biosynthesis of the beta-lactam antibiotic nocardicin A) [Wilson 1988]
Substrates and products in Nocardia uniformis: S-adenosyl-L-methionine + nocardicin E -> 5'-methylthioadenosine + isonocardicin A [Wilson 1988]
Stability in Nocardia uniformis: partially purified enzyme is stable after dialysis against 50 mM phosphate buffer, pH 7.5, containing 20% glycerol and 10 mM 2-mercaptoethanol [Wilson 1988]
Purification in Nocardia uniformis: ssp. tsuyamanensis, ATCC 21806, partial [Wilson 1988]

References:
[Wilson 1988] Wilson, B.A.; Bantia, S.; Salituro, G.M.; Reeve, A.M.; Townsend, C.A. Cell-free biosynthesis of nocardicin A from nocardicin E and S-adenosylmethionine (1988), J. Am. Chem. Soc., 110, 8238-8239.